salvianin biosynthesis (MetaCyc pathway; reactions matched in BKMS-react)

1. malonyl-CoA + pelargonidin 3-O-(6-caffeoyl-beta-D-glucoside) 5-O-beta-D-glucoside = CoA + 4'''-demalonylsalvianin
   enzyme: anthocyanin 5-O-glucoside 6'''-O-malonyltransferase (EC 2.3.1.172)
   note: anthocyanin 5-O-glucoside 6'''-O-malonyltransferase; natural substrates
   ids: KEGG R06799; MetaCyc 2.3.1.172-RXN; BRENDA BR48509
2. malonyl-CoA + 4'''-demalonylsalvianin = CoA + salvianin
   enzyme: pelargonidin 3-O-(6-caffeoylglucoside) 5-O-(6-O-malonylglucoside) 4'''-malonyltransferase (EC 2.3.1.214); acetyl-CoA-benzylalcohol acetyltransferase (EC 2.3.1.224)
   note: natural substrates
   ids: KEGG R06800; MetaCyc RXN-8139; SABIO-RK 6375; BRENDA BR50406
3. UDP-alpha-D-glucose + pelargonidin 3-O-beta-D-glucoside = UDP + pelargonidin 3,5-di-O-beta-D-glucoside
   enzyme:  (EC 2.4.1); anthocyanidin 3-O-glucoside 5-O-glucosyltransferase (EC 2.4.1.298)
   note: natural substrates
   ids: KEGG R07874; MetaCyc RXN-7828; BRENDA BS422102
4. caffeoyl-CoA + pelargonidin 3,5-O-beta-D-diglucoside = CoA + pelargonidin 3-O-[6-O-caffeoyl-beta-D-glucoside]-5-O-beta-D-glucoside
   enzyme:  (EC 2.3.1); anthocyanidin 3-O-glucoside 6''-O-acyltransferase (EC 2.3.1.215)
   note: natural substrates
   ids: KEGG R07876; MetaCyc RXN-8138; BRENDA BS423098
5. Pelargonidin 3-O-glucoside + Caffeoyl-CoA <=> Pelargonidin 3-O-(6-caffeoyl-beta-D-glucoside) + CoA
   enzyme:  (EC 2.3.1); anthocyanidin 3-O-glucoside 6''-O-acyltransferase (EC 2.3.1.215)
   note: natural substrates
   ids: KEGG R07873; MetaCyc RXN-7997
6. Pelargonidin 3-O-(6-caffeoyl-beta-D-glucoside) + UDP-glucose <=> Pelargonidin 3-O-(6-caffeoyl-beta-D-glucoside) 5-O-beta-D-glucoside + UDP
   enzyme:  (EC 2.4.1)
   note: natural substrates
   ids: KEGG R07875; MetaCyc RXN-8140
Gene names in square brackets are Swiss-Prot proteins with that EC number.